NFAT-133 biosynthetic gene cluster from Streptomyces pactum (MIBiG BGC0002500)

Organism: Streptomyces pactum (NCBI taxon 68249)
Biosynthetic class: PKS
Locus: MW026651.1, positions 1-62503. Evidence linking the locus to the compound: Knock-out studies; Enzymatic assays
Annotation: completeness unknown, quality questionable.

Compounds
- NFAT-133: SMILES CC1=CC(=C(C=C1)C(C)C(C(C)C(=O)C)O)/C=C/CO; database ids npatlas:NPA002050

Genes, in cluster order
- nftA (QPP46759.1): LuxR family transcriptional regulator. predicted role: regulatory
- nftB (QPP46748.1): HTH-type transcriptional repressor. predicted role: regulatory
- nftC (QPP46749.1): polyketide synthase. predicted role: biosynthetic; domain order PKS_Docking_Nterm - PKS_KS(Modular-KS) - PKS_AT - PKS_DH - PKS_KR - PKS_PP - PKS_Docking_Cterm
- nftD (QPP46750.1): polyketide synthase. predicted role: biosynthetic; domain order PKS_KS(Modular-KS) - PKS_AT - PKS_DH - PKS_KR - ACP - PKS_KS(Modular-KS) - PKS_AT - PKS_PP - Thioesterase
- nftE (QPP46751.1): cytochrome P450. predicted role: biosynthetic, additional; domains p450
- nftF (QPP46752.1): MBL fold metallo-hydrolase. predicted role: resistance
- nftG (QPP46753.1): putative carboxymuconolactone decarboxylase. predicted role: biosynthetic, additional
- nftH (QPP46754.1): O-methyltransferase. predicted role: biosynthetic, additional
- nftI (QPP46755.1): alpha-1,4-polygalactosaminidase
- nftJ (QPP46756.1): transcriptional regulator. predicted role: regulatory
- nftK (QPP46757.1): polyketide synthase. predicted role: biosynthetic; domain order PKS_KS(Modular-KS) - PKS_AT - PKS_DH - PKS_ER - PKS_KR - PKS_PP - PKS_Docking_Cterm
- nftL (QPP46758.1): polyketide synthase. predicted role: biosynthetic; domain order PKS_Docking_Nterm - PKS_KS(Modular-KS) - PKS_AT - PKS_DH - PKS_KR - PKS_PP - PKS_KS(Modular-KS) - PKS_AT - PKS_DH - PKS_KR - ACP - PKS_Docking_Cterm
- nftM (QPP46760.1): polyketide synthase. predicted role: biosynthetic; domain order PKS_KS(Hybrid-KS) - PKS_AT - ACP - PKS_KS(Modular-KS) - PKS_AT - PKS_DH - PKS_KR - PKS_PP
- nftN (QPP46761.1): acyl-CoA dehydrogenase. predicted role: biosynthetic, additional; domains Acyl-CoA_dh_N, Acyl-CoA_dh_M, Acyl-CoA_dh_1
- nftO (QPP46762.1): aromatic ring-opening dioxygenase
- nftP (QPP46763.1): carboxylesterase. predicted role: biosynthetic, additional; domains Peptidase_S9

References: PMID 33284588, doi:10.1021/acschembio.0c00775